Relations of Homo sapiens ATP1A1 in PathBank, through Pathway Commons
Pathway Commons derived these pairs by rule from the database's reactions. Any PMIDs belong to those reactions, and may not test the pair.

ATP1A1 catalyses a step that follows the step catalysed by SLC5A5 [PMID 1372904, 2430951, 2477373, 2490366, 2559024, 2838329 and 25 more].
ATP1A1 catalyses a step that precedes the step catalysed by SLC6A2 [PMID 2008212, 2430951, 2477373, 2559024, 2838329, 8798450 and 14 more]; SLC6A3 [PMID 2430951, 2477373, 2559024, 2838329, 8798450, 8833915 and 14 more]; SLC6A4 [PMID 2430951, 2477373, 2559024, 2838329, 7681602, 8798450 and 14 more].